Compound: Catechol
KEGG compound C00090
Also called: 1,2-Benzenediol; o-Benzenediol; 1,2-Dihydroxybenzene; Brenzcatechin; Pyrocatechol

Properties
  Formula: C6H6O2
  Exact mass: 110.0368
  Mol weight: 110.11

Reactions
  Oxygen + 2 Catechol <=> 2 o-Benzoquinone + 2 H2O (R00058, EC 1.10.3.1, 1.14.18.1)
  4 Catechol + 3 Oxygen <=> 6 H2O + 2 Dibenzo[1,4]dioxin-2,3-dione (R00080, EC 1.1.3.14, 1.10.3.1)
  cis-1,2-Dihydrobenzene-1,2-diol + NAD+ <=> Catechol + NADH + H+ (R00812, EC 1.3.1.19)
  (1R,6S)-1,6-Dihydroxycyclohexa-2,4-diene-1-carboxylate + NAD+ <=> Catechol + NADH + CO2 + H+ (R00813, EC 1.3.1.25)
  trans-1,2-Dihydrobenzene-1,2-diol + NADP+ <=> Catechol + NADPH + H+ (R00814, EC 1.3.1.20)
  Phenol + Oxygen + NADPH + H+ <=> Catechol + NADP+ + H2O (R00815, EC 1.14.13.7)
  Catechol + Oxygen <=> 2-Hydroxymuconate semialdehyde (R00816, EC 1.13.11.2)
  Catechol + Oxygen <=> cis,cis-Muconate (R00817, EC 1.13.11.1)
  Salicylate + Oxygen + NADH + H+ <=> Catechol + CO2 + NAD+ + H2O (R00818, EC 1.14.13.1)
  2,3-Dihydroxybenzoate <=> Catechol + CO2 (R00821, EC 4.1.1.46)
  3,4-Dihydroxybenzoate <=> Catechol + CO2 (R00822, EC 4.1.1.63)
  Anthranilate + Oxygen + NADH + H+ <=> Catechol + Ammonia + CO2 + NAD+ (R00823, EC 1.14.12.1)
  Anthranilate + Oxygen + NADPH + H+ <=> Catechol + Ammonia + CO2 + NADP+ (R00825, EC 1.14.12.1)
  S-Adenosyl-L-methionine + Catechol <=> S-Adenosyl-L-homocysteine + o-Methoxyphenol (R00827, EC 2.1.1.6)
  2-Nitrophenol + Oxygen + 2 NADPH + 2 H+ <=> Catechol + Nitrite + 2 NADP+ + H2O (R00828, EC 1.14.13.31)
  2-Chlorobenzoate + Oxygen + NADH <=> Cl- + Catechol + NAD+ + CO2 (R01033, EC 1.14.12.13)
  2-Hydroxy-6-oxo-6-(2-hydroxyphenoxy)-hexa-2,4-dienoate + H2O <=> 2-Hydroxymuconate + Catechol (R05361, EC 3.7.1.-)
  Aniline + Oxygen <=> Catechol + Ammonia (R07700, EC 1.14.-.-)
  Nitrobenzene + Oxygen + NADH + H+ <=> Catechol + Nitrite + NAD+ (R07706, EC 1.14.12.23)
  3-Isochromanone <=> Catechol (R07803)
  1-Fluorocyclohexadiene-cis,cis-1,2-diol <=> Catechol + Hydrofluoric acid (R08106)
  2-Fluorocyclohexadiene-cis,cis-1,2-diol-1-carboxylate <=> Catechol (R08122, EC 1.3.1.-)
  Phenol + Oxygen + NADH + H+ <=> Catechol + NAD+ + H2O (R10043, EC 1.14.13.244)
  Phenol + FADH2 + Oxygen <=> Catechol + FAD + H2O (R11653, EC 1.14.14.20)
  o-Methoxyphenol + [Reduced NADPH---hemoprotein reductase] + Oxygen <=> Catechol + [Oxidized NADPH---hemoprotein reductase] + Formaldehyde + H2O (R12301, EC 1.14.14.-)

Pathways
  Chlorocyclohexane and chlorobenzene degradation (map00361)
  Benzoate degradation (map00362)
  Fluorobenzoate degradation (map00364)
  Dioxin degradation (map00621)
  Polycyclic aromatic hydrocarbon degradation (map00624)
  Naphthalene degradation (map00626)
  Aminobenzoate degradation (map00627)
  Metabolic pathways (map01100)
  Microbial metabolism in diverse environments (map01120)
  Degradation of aromatic compounds (map01220)

Modules
  Benzene/toluene degradation, benzene => catechol / toluene => 3-methylcatechol (M00547)
  Benzene degradation, benzene => catechol (M00548)
  Benzoate degradation, benzoate => catechol / methylbenzoate => methylcatechol (M00551)
  Catechol ortho-cleavage, catechol => 3-oxoadipate (M00568)
  Catechol meta-cleavage, catechol => acetyl-CoA / 4-methylcatechol => propanoyl-CoA (M00569)
  Anthranilate degradation, anthranilate => catechol (M00637)

Cross-references
  CAS: 120-80-9
  PubChem: 3390
  ChEBI: 18135
  KNApSAcK: C00002644
  PDB-CCD: CAQ[PDBj]
  J-GLOBAL: J2.921A
